Organism: Chlorobium ferrooxidans DSM 13031
Source: RegPrecise 3
Regulator type: RNA regulatory element
Size: 3 genes in 2 operons
Method: comparative genomics reconstruction; positions are relative to the first gene's start codon

Regulated operons:
Operon metI
  Element: GGTCATCAAGAAAGG... at -134 (score 36)
  metI (CferDRAFT_0404): Cystathionine gamma-lyase (EC 4.4.1.1)
Operon metY-metX
  Element: GCTATCATCGAGAAA... at -113 (score 82.7)
  metY (CferDRAFT_1079): O-acetylhomoserine sulfhydrylase (EC 2.5.1.49)
  metX (CferDRAFT_1078): Homoserine O-acetyltransferase (EC 2.3.1.31)

Regulon: SAM regulon
Biological process: Methionine biosynthesis
Effector: S-adenosylmethionine
Regulator family: RF00162
Regulog: SAM - Chlorobiales
